Possible Homo sapiens genes, matched automatically to the figure's text: MFN1, MFN2, PARL, VDAC1, OPA1

Caption: Regulation of mammalian mitophagy. When mitochondria become damaged, they are characterized by reduced membrane potential, they release calcium and cytochrome C and generate reactive oxygen species (ROS). Nonfunctional mitochondria are then removed by mitophagy to alleviate ROS and cytochrome C release into the cytosol and prevent apoptosis. There are several identified pathways to mitophagy activation. Nix is an outer mitochondrial membrane protein that binds to LC3 to promote mitochondrial engulfment by autophagic membranes. Another pathway induced by mitochondrial depolarization occurs when full length PINK1 (FL-PINK1) is no longer proteolysed and accumulates on the outer mitochondrial membrane. Increased levels of membrane-associated PINK1 recruit parkin to the mitochondria. Parkin ubiquitinates mitochondrial substrates, including VDAC and MFN. These ubiquitin modified substrates are recognized by the adaptor protein p62 and are trafficked to autophagosomes and eventually are degraded in lysosomes.
Paper: Mitochondrial Quality Control and Dynamics in Parkinson's Disease. Melissa K. McCoy, et al. Antioxid Redox Signal. 2012 May 1;16(9):869-882. PMC3292751, F3
Pathway figure: Regulation of mammalian mitophagy
